Gpatch8, Sugp1, Sf3b1, Dhx15 mouse PMID:38688280
GO-CAM causal activity model. Organism: Mus musculus.

Activities:
1. activity of Gpatch8 [mutant phenotype: PMID 38688280]
   is causally upstream of or within mRNA splicing, via spliceosome [mutant phenotype: PMID 38688280]
2. activity of Gpatch8 [mutant phenotype: PMID 38688280]
   is causally upstream of or within hemopoiesis [mutant phenotype: PMID 38688280]
3. activity of Sugp1 [mutant phenotype: PMID 38688280]
   is causally upstream of or within mRNA splicing, via spliceosome [mutant phenotype: PMID 38688280]
4. activity of Sf3b1 [mutant phenotype: PMID 38688280]
   is causally upstream of or within mRNA splicing, via spliceosome [mutant phenotype: PMID 38688280]
5. protein binding, enabled by Gpatch8 [physical interaction: PMID 38688280]
6. protein binding, enabled by Dhx15 [physical interaction: PMID 38688280]
7. mRNA binding, enabled by Gpatch8 [direct assay: PMID 38688280]
8. mRNA binding, enabled by Sugp1 [direct assay: PMID 38688280]

Gene products: Dhx15, Gpatch8, Sf3b1, Sugp1